Pathway figure: A, Established relationships between genes involved in response to hyperosmotic stress and heat shock
Paper: Global Epitranscriptomics Profiling of RNA Post-Transcriptional Modifications as an Effective Tool for Investigating the Epitranscriptomics of Stress Response . Rebecca E. Rose, et al. Mol Cell Proteomics. 2016 Mar;15(3):932-944. PMC4813711, Scheme 2
Possible Homo sapiens genes, matched automatically to the figure's text: TP53RK, SPSB2, BUB1B, RIT1, CDC42, SPSB1, STK24, LAGE3, TRIM21, ACACB, ALKBH8, TRMT112, NAT10, ACACA

Caption: A, Established relationships between genes involved in response to hyperosmotic stress and heat shock. B, Putative interactomic network connecting established stress-response genes with PTM biogenetic enzymes. C, Known biogenetic enzymes (red boxes) for selected PTMs of interest (blue). Arrows indicate proven functional relationships. Vertical lines indicate possible functional links. Horizontal lines indicate possible co-expression. Light blue arrows and boxes identify the HOG1 → SSB1 → RIT1 pathway corroborated by gene deletion.
